Target: USF3
Organism: Homo sapiens
Identifier: Q68DE3
Protein name: Basic helix-loop-helix domain-containing protein USF3

Regulation collected from pathway and interaction resources:
ATM (Serine-protein kinase ATM) acts on USF3 [SPIKE; PMID 17525332]
AR (Androgen receptor) regulates transcription of USF3 [HTRIdb; PMID 20610535]
FOXP3 (Forkhead box protein P3) regulates transcription of USF3 [HTRIdb; PMID 20554955]
Binding partners, no direction known: NFYC [SPIKE; PMID 20936779]

Intercellular roles and location: intracellular